TAOK1 (Homo sapiens): relations recorded in HumanCyc
The pairs below are inferred automatically from reactions and complexes. Any citations are for those, not for the pair itself.

TAOK1 catalyses a step that follows the step catalysed by OGA [PMID 11788610].